Reaction: 3'-Phosphoadenylyl sulfate + Desulfoglucotropeolin <-> Adenosine 3',5'-bisphosphate + Glucotropeolin (SABIO-RK)